Organism: Bacillus anthracis (strain A0248)

Sub-pathway: L-serine from 3-phospho-D-glycerate
Step 2 of 3: Phosphoserine aminotransferase, gene serC (BAA_3356), UniProt C3P210, EC 2.6.1.52
  O-phospho-L-serine + 2-oxoglutarate = 3-phosphooxypyruvate + L-glutamate [RHEA:14329]
  4-(phosphooxy)-L-threonine + 2-oxoglutarate = (R)-3-hydroxy-2-oxo-4-phosphooxybutanoate + L-glutamate [RHEA:16573]
  Cofactors: pyridoxal 5'-phosphate
  Location: Cytoplasm
  Evidence for the pathway: by sequence model

Pathway: L-serine biosynthesis (amino-acid biosynthesis) in Bacillus anthracis (strain A0248).
